Pathway figure: Illustration of the metabolism of galactose through the Leloir pathway
Paper: The Leloir Cycle in Glioblastoma: Galactose Scavenging and Metabolic Remodeling. Martyn A. Sharpe, et al. Cancers (Basel). 2021 Apr;13(8):1815. PMC8069026, F1
Possible Homo sapiens genes, matched automatically to the figure's text: PGM2L1, GAL, GALM, PGM1, PGM2, GLC1P, UGP2, GALK1, GALT, GALE

Caption: Illustration of the metabolism of galactose through the Leloir pathway. Galactose (Gal) is converted to Gal-1-P by the action of the enzymes GALM and GALK1. Gal-1-P is converted into Glc-1-P by GALT/GALE. Furthermore, Glc-1-P is converted to Glc-6-P (by PGM1 and PGM2), which follows the glycolytic pathway similar to glucose metabolism. Glc-1-P can also be converted to Glc-1,6-P2 (by PGM2L1), which is a master allosteric controller that can inhibit HK (glycolysis) and 6PGGDH (PPP).
